Organism: Homo sapiens

Complexes listed under this subunit:
LE-TGN  SNARE: STX16, STX10, [this subunit], VTI1A [SIGNOR]
SNARE complex ([this subunit], VAMP4, STX16): STX16, VAMP4, [this subunit] [CORUM, Compleat; PMID 11839770]

Subunit: VAMP3